CARD11
Type: protein
Organism: Homo sapiens
Identifier: Q9BXL7
Protein name: Caspase recruitment domain-containing protein 11

Curated causal relations that act on it:
AKT1 (RAC-alpha serine/threonine-protein kinase) up-regulates the activity of CARD11 by phosphorylation at Ser652 (LERPFRPsVTSVGHV), Ser558 (MQPPRSRsSIMSITA), Ser644 (NLMFRKFsLERPFRP).
  Evidence (PMID 24548923; in vitro): Here we show that Akt-mediated NF-κB activation is mediated at least in part through direct phosphorylation of the adaptor protein Carma1, which we previously demonstrated could interact with Akt in a TCR ligation-dependent manner. The putative Akt phosphorylation sites in Carma1 are distinct from known PKC consensus sites. Mutation of S551, S637 and S645 in Carma1 to non-phosphorylatable residues decreased phosphorylation of GST-Carma1-linker construct by Akt in vitro.
  Evidence (PMID 24548923; in vitro): Akt phosphorylates S637 and S645 in the linker region of Carma1

MAP4K1 (Mitogen-activated protein kinase kinase kinase kinase 1) up-regulates the activity of CARD11 by phosphorylation at Ser556 (TKMQPPRsRSSIMSI), Ser559 (QPPRSRSsIMSITAE), Ser558 (MQPPRSRsSIMSITA).
  Evidence (PMID 19706536; in vitro): HPK1 interacts with CARMA1 in a TCR stimulation-dependent manner and phosphorylates the linker region of CARMA1. Interestingly, the putative HPK1 phosphorylation sites in CARMA1 are different from known PKC consensus sites. Mutations of residues S549, S551, and S552 in CARMA1 abrogated phosphorylation of a CARMA1-linker construct by HPK1 in vitro.

PDPK1 (3-phosphoinositide-dependent protein kinase 1) up-regulates CARD11 by phosphorylation.
  Evidence (PMID 15802604; Homo sapiens, T-lymphocyte): We demonstrate that 3-phosphoinositide-dependent kinase 1 (pdk1) has an essential role in this pathway by regulating the activation of pkc and through signal-dependent recruiting of both pkc and card11 to lipid rafts.

PRKCQ (Protein kinase C theta type) up-regulates the activity of CARD11 by phosphorylation at Ser644 (NLMFRKFsLERPFRP).
  Evidence (PMID 21157432; Homo sapiens, T-lymphocyte): NF-kappaB activation is triggered by PKCteta-dependent phosphorylation of Carma1 after TCR/CD28 co-stimulation. PKCteta-phosphorylated Carma1 was suggested to function as a molecular scaffold that recruits preassembled Bcl10-Malt1 complexes to the membrane we demonstrate that PP2A removes PKCteta-dependent phosphorylation of Ser645 in Carma1, and show that maintenance of this phosphorylation is correlated with increased T-cell activation.

STUB1 (E3 ubiquitin-protein ligase CHIP) up-regulates the activity of CARD11 by ubiquitination.
  Evidence (PMID 23322406; Homo sapiens): Subsequently, the ubiquitination of CARMA1 catalyzed by STUB1 was identified as Lys 27 linked, which is important for CARMA1 mediated NF-kappaB activation.

PPP2CA (Serine/threonine-protein phosphatase 2A catalytic subunit alpha isoform) down-regulates the activity of CARD11 by dephosphorylation at Ser644 (NLMFRKFsLERPFRP).
  Evidence (PMID 21157432; Homo sapiens): NF-kappaB activation is triggered by PKCtheta-dependent phosphorylation of Carma1 after TCR/CD28 co-stimulation. PKCtheta-phosphorylated Carma1 was suggested to function as a molecular scaffold that recruits preassembled Bcl10-Malt1 complexes to the membrane we demonstrate that PP2A removes PKCtheta-dependent phosphorylation of Ser645 in Carma1, and show that maintenance of this phosphorylation is correlated with increased T-cell activation.

PPP2CB (Serine/threonine-protein phosphatase 2A catalytic subunit beta isoform) down-regulates the activity of CARD11 by dephosphorylation at Ser644 (NLMFRKFsLERPFRP).
  Evidence (PMID 21157432; Homo sapiens): NF-kappaB activation is triggered by PKCtheta-dependent phosphorylation of Carma1 after TCR/CD28 co-stimulation. PKCtheta-phosphorylated Carma1 was suggested to function as a molecular scaffold that recruits preassembled Bcl10-Malt1 complexes to the membrane we demonstrate that PP2A removes PKCtheta-dependent phosphorylation of Ser645 in Carma1, and show that maintenance of this phosphorylation is correlated with increased T-cell activation.

PRKCQ (Protein kinase C theta type) down-regulates the activity of CARD11 by phosphorylation at Ser893 (SPRLSRAsFLFGQLL).
  Evidence (PMID 35230873; in vitro): PKCθ-catalyzed CARD11 Ser893 phosphorylation impairs CBM complex formation